A human gene variant entry

Variations
- mutations; OmimVar: 608770

Networks
- Citrate cycle and pyruvate metabolism (nt06031)

Diseases
- Pyruvate dehydrogenase E2 deficiency (H01999)

The variant described above: DLAT deficiency
KEGG variant 1737v1, Homo sapiens
Type: Loss of function
Gene: DLAT  dihydrolipoamide S-acetyltransferase

References
- Head RA et al. Clinical and genetic spectrum of pyruvate dehydrogenase deficiency: dihydrolipoamide acetyltransferase (E2) deficiency. Ann Neurol 58:234-41 (2005) PMID:16049940
